MATN1 (Homo sapiens): relations recorded in Comparative Toxicogenomics Database
This database curates links between chemicals and genes. Its gene-to-gene pairs are inferred by rule, often only because both genes are linked to the same chemical, so the cited papers may not show a direct effect.

MATN1 is affected by Arsenic Trioxide [PMID 20458559]; CGP 52608 [PMID 28238834]; S-(1,2-dichlorovinyl)-L-cysteine [PMID 35811015]; aflatoxin B1 [PMID 30157460]; all-trans-retinoic acid [PMID 23724009]; atrazine [PMID 18585445]; benzo[a]pyrene [PMID 27901495]; bisphenol A [PMID 31601247]; crocidolite asbestos [PMID 29523930]; fulvestrant [PMID 31601247]; lipopolysaccharide [PMID 35811015]; niclosamide [PMID 36318118]; propanal [PMID 26079696]; sodium arsenite [PMID 19615344]; tebuconazole [PMID 30458266]; triclosan [PMID 30510588]; valproic acid [PMID 29154799].
MATN1 is in a complex with RORA.